A KEGG ortholog group

## Pathways
* mTOR signaling pathway (map04150)

## Functional classification
* KEGG Orthology (KO) > Brite Hierarchies > Protein families: genetic information processing > Chromosome and associated proteins
* KEGG Orthology (KO) > Brite Hierarchies > Protein families: signaling and cellular processes > Cytoskeleton proteins
* Chromosome and associated proteins > Eukaryotic type > Centrosome formation proteins > Microtubules and associated factors > Microtubule-associated proteins
* Cytoskeleton proteins > Eukaryotic cytoskeleton proteins > Microtubules > Tubulin-binding proteins > Cytoplasmic linker proteins (CLIPs)

The ortholog described above: CAP-Gly domain-containing linker protein 1
KEGG ortholog K10421
Symbol: CLIP1, RSN

## Genes in model organisms
* Homo sapiens (human): CLIP1
* Mus musculus (house mouse): Clip1
* Drosophila melanogaster (fruit fly): CLIP-190
* Rattus norvegicus (rat): Clip1
* Danio rerio (zebrafish): clip1b, clip1a

## References
* Pierre P et al. CLIP-170 links endocytic vesicles to microtubules. Cell 70:887-900 (1992) PMID:1356075
